Organism: Staphylococcus aureus (strain Newman)

Member: Coproheme decarboxylase, gene chdC (NWMN_0550), UniProt A6QEP0, EC 1.3.98.5
  Fe-coproporphyrin III + 2 H2O2 + 2 H(+) => heme b + 2 CO2 + 4 H2O [RHEA:56516] PMID:26083961, PMID:27936663, PMID:27982566
  Fe-coproporphyrin III + H2O2 + H(+) => harderoheme III + CO2 + 2 H2O [RHEA:57940] PMID:26083961, PMID:27936663
  harderoheme III + H2O2 + H(+) => heme b + CO2 + 2 H2O [RHEA:57944] PMID:26083961, PMID:27936663
  Cofactors: Fe-coproporphyrin III
  Function: Involved in coproporphyrin-dependent heme b biosynthesis (PubMed:26083961). Catalyzes the decarboxylation of Fe-coproporphyrin III (coproheme) to heme b (protoheme IX), the last step of the pathway (PubMed:26083961, PubMed:27936663, PubMed:27982566). The reaction occurs in a stepwise manner with a three-propionate harderoheme intermediate (PubMed:26083961, PubMed:27936663, PubMed:27982566). The first decarboxylation step is fast and yields the three-propionate harderoheme isomer III intermediate, while the slower second decarboxylation appears to control the overall rate. H(2)O(2) is the assumed biological oxidant, but either H(2)O(2) or peracetic acid yields the same intermediates and products (PubMed:26083961). Has weak peroxidase and catalase activities in vitro (PubMed:23737523).
  Evidence for the pathway: curator inference (PMID:23737523, PMID:26083961)

Pathway: protoheme biosynthesis (porphyrin-containing compound metabolism) in Staphylococcus aureus (strain Newman).
